MNXR150806: reaction in the MetaNetX namespace

Reaction: 13-desoxypaxilline + a reduced flavin + O2 = paxilline + an oxidized flavin + H2O
Not balanced or not checked.
Compounds:
- 13-desoxypaxilline (MNXM1100319; chebi:187070), C27H33NO3, charge 0, SMILES CC(C)(O)[C@H]1O[C@H]2CC[C@@]3(C)[C@@H](CC[C@H]4CC5=C(NC6=C5C=CC=C6)[C@@]43C)C2=CC1=O
- a reduced flavin (MNXM728238; chebi:62787), C12H11N4O2*, charge 0, SMILES [*]N1C2=CC(C)=C(C)C=C2NC2=C1NC(=O)NC2=O
- O2 (MNXM735438; chebi:15379), O2, charge 0, SMILES O=O
- paxilline (MNXM68989; chebi:34907), C27H33NO4, charge 0, SMILES CC(C)(O)[C@H]1O[C@H]2CC[C@@]3(C)[C@@](O)(CC[C@H]4CC5=C(NC6=CC=CC=C65)[C@@]43C)C2=CC1=O
- an oxidized flavin (MNXM729100; chebi:60531), C12H8N4O2*, charge -1, SMILES [*]N1C2=CC(C)=C(C)C=C2N=C2C(=O)[N-]C(=O)N=C21
- H2O (WATER; mnx:WATER), H2O, charge 0, SMILES [H]O[H]
EC numbers: 1.14.14

The same reaction in each source database:
- MetaCyc RXN-15501: 13-desoxypaxilline + dioxygen + a reduced [NADPH-hemoprotein reductase] => paxilline + an oxidized [NADPH-hemoprotein reductase] + H2O
